Proposed metabolic pathway for tepotinib
Open-label, single-center, phase I trial to investigate the mass balance and absolute bioavailability of the highly selective oral MET inhibitor tepotinib in healthy volunteers. Andreas Johne, et al. Invest New Drugs. 2020;38(5):1507-1519. PMC7497692, F3

Proposed metabolic pathway for tepotinib. Structural formulae are postulates and have yet to be confirmed by nuclear magnetic resonance analysis and/or chemical synthesis, except for those proven by synthesis: racemic M506 (MSC2569775), M508–1 (MSC2489309), M508–2 (MSC2489308), and M478 (MSC2157042)
